One subsystem of Casini2022 - Methanothermobacter marburgensis Marburg (BioModels MODEL2211290003), a genome-scale metabolic model of Methanothermobacter marburgensis str. Marburg: 6 reactions and 5 genes.

- 3-Methyl-2-oxobutanoic acid, 3-methyl-2-oxobutanoate + Acetyl-CoA + H2O <=> alpha-Isopropylmalate, 3-Carboxy-3-hydroxy-4-methylpentanoate + Coenzyme A, CoA-SH + Intracellular proton, H+_c in the cytosol. LeuA: 2-isopropylmalate synthase (EC 2.3.3.13), encoded by ISG34_00315.
- alpha-Isopropylmalate, 3-Carboxy-3-hydroxy-4-methylpentanoate <=> 2-Isopropylmaleate + H2O in the cytosol. IPMI: 2-isopropylmalate hydratase (EC 4.2.1.33), encoded by ISG34_08745 and ISG34_08750.
- 2-Isopropylmaleate + H2O <=> 3-Isopropylmalate, 3-Carboxy-2-hydroxy-4-methylpentanoate in the cytosol. IPMI: 3-isopropylmalate dehydratase (EC 4.2.1.33), encoded by ISG34_08745 and ISG34_08750.
- 3-Isopropylmalate, 3-Carboxy-2-hydroxy-4-methylpentanoate + NAD+ <=> (2S)-2-Isopropyl-3-oxosuccinate, 3-Carboxy-4-methyl-2-oxopentanoate + Intracellular proton, H+_c + NADH in the cytosol. LeuB: 3-isopropylmalate dehydrogenase (EC 1.1.1.85), encoded by ISG34_03170.
- (2S)-2-Isopropyl-3-oxosuccinate, 3-Carboxy-4-methyl-2-oxopentanoate + Intracellular proton, H+_c <=> 4-Methyl-2-oxopentanoate + CO2 in the cytosol. 2-Oxo-4-methyl-3-carboxypentanoate decarboxylation (EC 1.1.1.85), no gene assigned.
- 4-Methyl-2-oxopentanoate + L-Glutamate <=> 2-Oxoglutarate + L-Leucine in the cytosol. ilvE: branched-chain-amino-acid aminotransferase, Leucine transaminase (EC 2.6.1.42), encoded by ISG34_00085.

Subsystem: Amino Acids (Leucine)